Post-embryonic hemopoiesis enabled by il2rga Drer
Organism: Danio rerio
Type: Gene Ontology causal activity model

Activities:
1. activity of il2rga [PMID 35216498]
   is causally upstream of or within post-embryonic hemopoiesis [PMID 35216498]

Gene products: il2rga